IMP biosynthesis via de novo pathway in Clostridium botulinum (strain Okra / Type B1)

Class: Purine metabolism

Sub-pathway: 5-amino-1-(5-phospho-D-ribosyl)imidazole from N(2)-formyl-N(1)-(5-phospho-D-ribosyl)glycinamide
Step 2 of 2: Phosphoribosylformylglycinamidine cyclo-ligase, gene purM (CLD_1665), UniProt B1IL59, EC 6.3.3.1
  2-formamido-N(1)-(5-O-phospho-beta-D-ribosyl)acetamidine + ATP = 5-amino-1-(5-phospho-beta-D-ribosyl)imidazole + ADP + phosphate + H(+) [RHEA:23032]
  Location: Cytoplasm
  Evidence for the pathway: by sequence model

Sub-pathway: 5-amino-1-(5-phospho-D-ribosyl)imidazole-4-carboxamide from 5-amino-1-(5-phospho-D-ribosyl)imidazole-4-carboxylate
Step 1 of 2: Phosphoribosylaminoimidazole-succinocarboxamide synthase, gene purC (CLD_1663), UniProt B1IL61, EC 6.3.2.6
  5-amino-1-(5-phospho-D-ribosyl)imidazole-4-carboxylate + L-aspartate + ATP = (2S)-2-[5-amino-1-(5-phospho-beta-D-ribosyl)imidazole-4-carboxamido]succinate + ADP + phosphate + 2 H(+) [RHEA:22628]
  Evidence for the pathway: by sequence model

Sub-pathway: 5-formamido-1-(5-phospho-D-ribosyl)imidazole-4-carboxamide from 5-amino-1-(5-phospho-D-ribosyl)imidazole-4-carboxamide (10-formyl THF route)
Step 1 of 1: Bifunctional purine biosynthesis protein PurH, gene purH (CLD_1667), UniProt B1IL57, EC 2.1.2.3, 3.5.4.10
  (6R)-10-formyltetrahydrofolate + 5-amino-1-(5-phospho-beta-D-ribosyl)imidazole-4-carboxamide = 5-formamido-1-(5-phospho-D-ribosyl)imidazole-4-carboxamide + (6S)-5,6,7,8-tetrahydrofolate [RHEA:22192]
  IMP + H2O = 5-formamido-1-(5-phospho-D-ribosyl)imidazole-4-carboxamide [RHEA:18445]
  Evidence for the pathway: by sequence model

Sub-pathway: IMP from 5-formamido-1-(5-phospho-D-ribosyl)imidazole-4-carboxamide
Step 1 of 1: Bifunctional purine biosynthesis protein PurH, gene purH (CLD_1667), UniProt B1IL57, EC 2.1.2.3, 3.5.4.10
  (6R)-10-formyltetrahydrofolate + 5-amino-1-(5-phospho-beta-D-ribosyl)imidazole-4-carboxamide = 5-formamido-1-(5-phospho-D-ribosyl)imidazole-4-carboxamide + (6S)-5,6,7,8-tetrahydrofolate [RHEA:22192]
  IMP + H2O = 5-formamido-1-(5-phospho-D-ribosyl)imidazole-4-carboxamide [RHEA:18445]
  Evidence for the pathway: by sequence model
